MNXR158957: Oxidation of R-3-hydroxy ibuprofen to R-carboxy ibuprofen

Reaction: 3-hydroxy R-ibuprofen (MNXM1091803) + O2 (MNXM735438) = R-carboxy ibuprofen (MNXM1092643) + H2O (WATER)
Not balanced or not checked.

The same reaction in each source database:
- BiGG IBUP_RCYPCARhep (Oxidation of R-3-hydroxy ibuprofen to R-carboxy ibuprofen): H+ + H2O H2O + R-carboxy ibuprofen = O2 O2 + 3-hydroxy R-ibuprofen
